A KEGG ortholog group

The ortholog described above: otospiralin
KEGG ortholog K25715
Symbol: OTOS

[Genes in model organisms]
* Homo sapiens (human): OTOS
